PTDSS1 (Phosphatidylserine synthase 1, P48651), Homo sapiens
============================================================

Lipid metabolism enzyme curated in SwissLipids (SLP:000001060). Curated reactions: 2.

1. L-serine + 1,2-diacyl-sn-glycero-3-phosphoethanolamine => ethanolamine + 1,2-diacyl-sn-glycero-3-phospho-L-serine (RHEA:27607)
2. 1,2-diacyl-sn-glycero-3-phosphocholine + L-serine => 1,2-diacyl-sn-glycero-3-phospho-L-serine + choline (RHEA:45089)